EC 2.3.1.5: arylamine N-acetyltransferase (BRENDA) (part 7 of 10)
Reaction: acetyl-CoA + an arylamine = CoA + an N-acetylarylamine

Wakefield, L.; Robinson, J.; Long, H.; Ibbitt, J.C.; Cooke, S.; Hurst, H.C.; Sim, E. Arylamine N-acetyltransferase 1 expression in breast cancer cell lines: a potential marker in estrogen receptor-positive tumors (2008), Genes Chromosomes Cancer, 47, 118-126.
Organisms: Homo sapiens
Substrates and products: acetyl-CoA + p-aminobenzoic acid -> CoA + N-acetyl-4-aminobenzoic acid (in vitro N-acetylation assay); acetyl-CoA + p-aminobenzoic acid -> CoA + N-acetyl-aminobenzoic acid
Cofactors: acetyl-CoA
Specific activity: 0.0001 µmol/min/mg (breast cancer cell line Cal51c, estrogen receptor (ER)-negative); 0.0001 µmol/min/mg (CAL-51 cell); 0.0002 µmol/min/mg (breast cancer cell line MDA-MB-231, estrogen receptor (ER)-negative); 0.0002 µmol/min/mg (MDA-MB-231 cell); 0.0007 µmol/min/mg (breast cancer cell line MDA-MB-436, estrogen receptor (ER)-negative); 0.0007 µmol/min/mg (MDA-MB-436 cell); 0.001 µmol/min/mg (breast cancer cell line MCF-7, estrogen receptor (ER)-positive); 0.0018 µmol/min/mg (MCF-7 cell); 0.0021 µmol/min/mg (breast cancer cell line MDA-MB-453, estrogen receptor (ER)-negative); 0.0021 µmol/min/mg (MDA-MB-453 cell); 0.005 µmol/min/mg (breast cancer cell line T47D, estrogen receptor (ER)-positive); 0.0054 µmol/min/mg (T-47D cell); 0.202 µmol/min/mg (breast cancer cell line ZR-75-1, estrogen receptor (ER)-positive); 0.2022 µmol/min/mg (ZR-75-1 cell)
Source tissue: CAL-51 cell; CAL-51 cell (breast cancer cell line, estrogen receptor (ER)-negative, expression below detection limits in Western blot analysis); MCF-7 cell; MCF-7 cell (breast cancer cell line, estrogen receptor (ER)-positive, expression below detection limits in Western blot analysis); MDA-MB-231 cell; MDA-MB-231 cell (breast cancer cell line, estrogen receptor (ER)-negative, expression below detection limits in Western blot analysis); MDA-MB-436 cell; MDA-MB-436 cell (breast cancer cell line, estrogen receptor (ER)-negative, expression below detection limits in Western blot analysis); MDA-MB-453 cell; MDA-MB-453 cell (breast cancer cell line, estrogen receptor (ER)-negative, expression below detection limits in Western blot analysis); T-47D cell; T-47D cell (breast cancer cell line, estrogen receptor (ER)-positive, expression below detection limits in Western blot analysis); ZR-75-1 cell; ZR-75-1 cell (breast cancer cell line, estrogen receptor (ER)-positive, strong expression in Western blot analysis)
pH optimum: 7.5 (assay at); 7.5 (in vitro N-acetylation assay)
Application: medicine (the data pave the way for investigating NAT1 transcripts as candidate prognostic markers in ER-positive breast cancer)
Names used: arylamine N-acetyltransferase 1; arylamine N-acetyltransferase I; NAT; NAT1

Wu, H.; Dombrovsky, L.; Tempel, W.; Martin, F.; Loppnau, P.; Goodfellow, G.H.; Grant, D.M.; Plotnikov, A.N. Structural basis of substrate-binding specificity of human arylamine N-acetyltransferases (2007), J. Biol. Chem., 282, 30189-30197.
Organisms: Homo sapiens
Inhibitors (-): 2-bromoacetanilide (irreversible inhibitor)
Variants: F125S (high resolution crystal structure of mutant F125S is generated)
Crystal structure: high resolution crystal structures of both human NATs, including NAT1 in complex with the irreversible inhibitor 2-bromoacetanilide, a site-directed NAT1 mutant, NAT1-F125S, and a NAT2-CoA complex are presented. By comparing the structures with known prokaryotic structures, evidences are provided for novel structural features of human NATs that are absent in bacterial enzymes, including an insertion that produces a significant difference in the structure of the carboxyl terminus of the eukaryotic enzymes; high resolution crystal structures of both human NATs, including NAT1 in complex with the irreversible inhibitor 2-bromoacetanilide, a site-directed NAT1 mutant, NAT1-F125S, and a NAT2-CoA complex are presented. By comparing the structures with known prokaryotic structures, evidences are provided for novel structural features of human NATs that are absent in bacterial enzymes, including an insertion that produces a significant difference in the structure of the carboxyl terminus of the eukaryotic enzymes. A complete picture of the distinct substrate selectivity of human NAT1 and NAT2, as well as key features of the naturally occurring variants of NAT1 and NAT2 is provided
Cloning: expressed in Escherichia coli as a His-tagged fusion protein
Purification: using Ni-NTA chromatography
Names used: arylamine N-acetyltransferase 1; NAT1; NAT2

Mulyono, R.; Takenaka, S.; Sasano, Y.; Murakami, S.; Aoki, K. Bacillus cereus strain 10-L-2 produces two arylamine N-acetyltransferases that transform 4-phenylenediamine into 4-aminoacetanilide (2007), J. Biosci. Bioeng., 103, 147-154.
Organisms: Bacillus cereus, Bacillus cereus 10-L-2
Natural substrates and products: acetyl-CoA + an N-hydroxyarylamine -> CoA + an N-acetoxyarylamine [Bacillus cereus, Bacillus cereus 10-L-2]
Substrates and products: acetyl-CoA + 2-aminobenzoic acid -> CoA + N-acetyl-2-aminobenzoic acid (relative activity: 0%) [Bacillus cereus]; acetyl-CoA + 2-aminophenol -> CoA + N-acetyl-2-aminophenol (relative activity: 36%) [Bacillus cereus]; acetyl-CoA + 2-aminophenol -> CoA + N-acetyl-2-aminophenol (relative activity: 72%) [Bacillus cereus]; acetyl-CoA + 2-chloroaniline -> CoA + N-acetyl-2-chloroaniline (relative activity: 12%) [Bacillus cereus]; acetyl-CoA + 2-chloroaniline -> CoA + N-acetyl-2-chloroaniline (relative activity: 18%) [Bacillus cereus]; acetyl-CoA + 2-nitroaniline -> CoA + N-acetyl-2-nitroaniline (relative activity: 0%) [Bacillus cereus]; acetyl-CoA + 2-nitroaniline -> CoA + N-acetyl-2-nitroaniline (relative activity: 3%) [Bacillus cereus]; acetyl-CoA + 2-phenylendiamine -> CoA + ? (relative activity: 80%) [Bacillus cereus]; acetyl-CoA + 2-phenylendiamine -> CoA + ? (relative activity: 90%) [Bacillus cereus]; acetyl-CoA + 2-toluidine -> CoA + N-acetyl-2-toluidine (relative activity: 0%) [Bacillus cereus]; acetyl-CoA + 3-aminobenzoic acid -> CoA + N-acetyl-3-aminobenzoic acid (relative activity: 105%) [Bacillus cereus, Bacillus cereus 10-L-2]; acetyl-CoA + 3-aminobenzoic acid -> CoA + N-acetyl-3-aminobenzoic acid (relative activity: 122%) [Bacillus cereus, Bacillus cereus 10-L-2]; acetyl-CoA + 3-aminophenol -> CoA + N-acetyl-3-aminophenol (relative activity: 33%) [Bacillus cereus]; acetyl-CoA + 3-aminophenol -> CoA + N-acetyl-3-aminophenol (relative activity: 56%) [Bacillus cereus]; acetyl-CoA + 3-chloraniline -> CoA + N-acetyl-3-chloroaniline (relative activity: 48%) [Bacillus cereus]; acetyl-CoA + 3-nitroaniline -> CoA + N-acetyl-3-nitroaniline (relative activity: 2%) [Bacillus cereus]; acetyl-CoA + 3-nitroaniline -> CoA + N-acetyl-3-nitroaniline (relative activity: 6%) [Bacillus cereus]; acetyl-CoA + 3-phenylendiamine -> CoA + ? (relative activity: 0%) [Bacillus cereus]; acetyl-CoA + 3-toluidine -> CoA + N-acetyl-3-toluidine (relative activity: 21%) [Bacillus cereus]; acetyl-CoA + 3-toluidine -> CoA + N-acetyl-3-toluidine (relative activity: 28%) [Bacillus cereus]; acetyl-CoA + 4-aminoacetanilide -> CoA + N-acetyl-4-aminoacetanilide (relative activity: 0%) [Bacillus cereus]; acetyl-CoA + 4-aminobenzoic acid -> CoA + N-acetyl-4-aminobenzoic acid (relative activity: 19%) [Bacillus cereus]; acetyl-CoA + 4-aminobenzoic acid -> CoA + N-acetyl-4-aminobenzoic acid (relative activity: 26%) [Bacillus cereus]; acetyl-CoA + 4-aminophenol -> CoA + N-acetyl-4-aminophenol (relative activity: 48%) [Bacillus cereus]; acetyl-CoA + 4-aminophenol -> CoA + N-acetyl-4-aminophenol (relative activity: 94%) [Bacillus cereus]; acetyl-CoA + 4-aminosalicylic acid -> CoA + N-acetyl-4-aminosalicylic acid (relative activity: 100%) [Bacillus cereus]; acetyl-CoA + 4-aminosalicylic acid -> CoA + N-acetyl-4-aminosalicylic acid (relative activity: 90%) [Bacillus cereus]; acetyl-CoA + 4-chloroaniline -> CoA + N-acetyl-4-chloroaniline (relative activity: 18%) [Bacillus cereus]; acetyl-CoA + 4-chloroaniline -> CoA + N-acetyl-4-chloroaniline (relative activity: 21%) [Bacillus cereus]; acetyl-CoA + 4-nitroaniline -> CoA + N-acetyl-4-nitroaniline (relative activity: 0%) [Bacillus cereus, Bacillus cereus 10-L-2]; acetyl-CoA + 4-phenylenediamine -> CoA + 4-aminoacetanilide [Bacillus cereus]; acetyl-CoA + 4-toluidine -> CoA + N-acetyl-4-toluidine (relative activity: 40%) [Bacillus cereus]; acetyl-CoA + 4-toluidine -> CoA + N-acetyl-4-toluidine (relative activity: 80%) [Bacillus cereus]; acetyl-CoA + 5-aminosalicylic acid -> CoA + N-acetyl-5-aminosalicylic acid [Bacillus cereus]; acetyl-CoA + 5-aminosalicylic acid -> CoA + N-acetyl-5-aminosalicylic acid (relative activity: 510%) [Bacillus cereus]; acetyl-CoA + 5-aminosalicylic acid -> CoA + N-acetyl-5-aminosalicylic acid (relative activity: 550%) [Bacillus cereus]; acetyl-CoA + aniline -> CoA + N-acetyl-aniline (relative activity: 12%) [Bacillus cereus]; acetyl-CoA + aniline -> CoA + N-acetyl-aniline (relative activity: 24%) [Bacillus cereus]
Substrates and products: acetyl-CoA + N,N-1,4-phenylenediamine -> CoA + ? (relative activity: 100%) [Bacillus cereus]; acetyl-CoA + sulfamethazine -> CoA + N-4-acetylsulfamethazine [Bacillus cereus, Bacillus cereus 10-L-2]; acetyl-CoA + sulfamethazine -> CoA + N-acetyl-sulfamethazine (relative activity: 0%) [Bacillus cereus]; acetyl-CoA + sulfamethazine -> CoA + N-acetyl-sulfamethazine (relative activity: 46%) [Bacillus cereus]
Cofactors: acetyl-CoA [Bacillus cereus]
Inhibitors (-): Ag+ (26% remaining activity isoenzyme Nat-b; 30% remaining activity isoenzyme NAT-a) [Bacillus cereus]; Co2+ (39% remaining activity isoenzyme NAT-a) [Bacillus cereus]; Cu2+ (30% remaining activity isoenzyme Nat-b) [Bacillus cereus]; Hg2+ (11% remaining activity isoenzyme Nat-b; 36% remaining activity isoenzyme NAT-a) [Bacillus cereus]; iodoacetic acid (13% remaining activity) [Bacillus cereus]; Zn2+ (39% remaining activity isoenzyme Nat-b; 41% remaining activity isoenzyme NAT-a) [Bacillus cereus]
KM: 3.2 mM for 4-phenylenediamine [Bacillus cereus]; 3.2 mM for N,N-1,4-phenylenediamine (Vmax: 0.17 micromol/min/mg) [Bacillus cereus]; 5.4 mM for 4-phenylenediamine [Bacillus cereus]; 5.4 mM for N,N-1,4-phenylenediamine (Vmax: 2.1 micromol/min/mg) [Bacillus cereus]
Specific activity: relative activity isoenzyme NAT-a (substrate): 12% (aniline), 90% (2-phenylendiamine), 0% (3-phenylendiamine), 100% (4-phenylendiamine), 72% (2-aminophenol), 33% (3-aminophenol), 94% (4-aminophenol), 0% (2-aminobenzoic acid), 122% (3-aminobenzoic acid), 19% (4-aminobenzoic acid), 0% (2-nitroaniline), 2% (3-nitroaniline), 0% (4-nitroaniline), 18% (2-chloraniline), 48% (3-chloraniline), 18% (4-chloraniline), 0% (2-toluidine), 21% (3-toluidine), 80% (4-toluidine), 46% (sulfamethazine), 90% (4-aminosalicylic acid), 550% (5-aminosalicylic acid), 0% (4-aminoacetanilide) [Bacillus cereus]; relative activity isoenzyme Nat-b (substrate): 24% (aniline), 80% (2-phenylendiamine), 0% (3-phenylendiamine), 100% (4-phenylendiamine), 36% (2-aminophenol), 56% (3-aminophenol), 48% (4-aminophenol), 0% (2-aminobenzoic acid), 105% (3-aminobenzoic acid), 26% (4-aminobenzoic acid), 3% (2-nitroaniline), 6% (3-nitroaniline), 0% (4-nitroaniline), 12% (2-chloraniline), 48% (3-chloraniline), 21% (4-chloraniline), 0% (2-toluidine), 28% (3-toluidine), 40% (4-toluidine), 0% (sulfamethazine), 100% (4-aminosalicylic acid), 510% (5-aminosalicylic acid), 0% (4-aminoacetanilide) [Bacillus cereus]; 0.19 µmol/min/mg (after streptomycin sulfate treatment) [Bacillus cereus]; 0.25 µmol/min/mg (cell extract) [Bacillus cereus]; 0.38 µmol/min/mg (purification step ammonium sulfate precipitation) [Bacillus cereus]; 7 µmol/min/mg (purification step POROS 20PE column) [Bacillus cereus]; 7.3 µmol/min/mg (purification step DE52-cellulose column) [Bacillus cereus]; 9 µmol/min/mg (purification step DE52-cellulose column) [Bacillus cereus]; 9 µmol/min/mg (purification step POROS 20PE column) [Bacillus cereus]; 26 µmol/min/mg (purification step DEAE Toyopearl column) [Bacillus cereus]; 27 µmol/min/mg (purification step DEAE Toyopearl column) [Bacillus cereus]
Molecular weight: 27500 Da (NAT-b, determined by SDS-PAGE) [Bacillus cereus]; 27500 Da (SDS-PAGE, isoenzyme Nat-b) [Bacillus cereus]; 31000 Da (NAT-a, determined by SDS-PAGE) [Bacillus cereus]; 31000 Da (SDS-PAGE, isoenzyme NAT-a) [Bacillus cereus]; 35000 Da (gel filtration, isoenzyme NAT-a) [Bacillus cereus]; 35000 Da (gel filtration, isoenzyme Nat-b) [Bacillus cereus]; 35000 Da (NAT-a, determined by gel filtration) [Bacillus cereus]; 35000 Da (NAT-b, determined by gel filtration) [Bacillus cereus]
pH optimum: 7.1 (assay at) [Bacillus cereus]; 7.1 (activity assay) [Bacillus cereus]; 7.5 (pH-optimum) [Bacillus cereus]; 7.5 (enzyme assayed at various pHs at 30°C) [Bacillus cereus]; 8 (pH-optimum) [Bacillus cereus]; 8 (enzyme assayed at various pHs at 30°C) [Bacillus cereus]
pH range: 6.5-9.5 (80% activity) [Bacillus cereus]; 7-9.5 (80% activity) [Bacillus cereus]
Temperature optimum: 30 °C (assay at) [Bacillus cereus]; 30 °C (activity assay) [Bacillus cereus]; 37 °C (enzyme assayed at various temperatures) [Bacillus cereus]; 37 °C (optimum temperature) [Bacillus cereus]
Temperature range: 42 °C (30% activity) [Bacillus cereus]; 42 °C (50% activity) [Bacillus cereus]
pH stability: 6.5-9.5 (incubation overnight at pH 6.5-9.5: 80% remaining activity isoenzyme Nat-b) [Bacillus cereus]; 7-9.5 (incubation overnight at pH 7-9.5: 80% remaining activity isoenzyme NAT-a) [Bacillus cereus]
Thermal stability: incubation at 42°C for 10 min: 30% remaining activity isoenzyme NAT-a [Bacillus cereus]; incubation at 42°C for 10 min: 50% remaining activity isoenzyme Nat-b [Bacillus cereus]
Purification: NAT is purified from the extract of Bacillus cereus cultures using ammonium sulfate precipitation, a DEAE-cellulose, a DEAE-Toyopearl and a hydrophobic POROS 20PE column [Bacillus cereus]; using DE52 column chromatography, DEAE-Toypearl columns and hydrophobic POROS 20PE columns [Bacillus cereus]
Names used: arylamine N-acetyltransferase [Bacillus cereus]; N-acetyltransferase a [Bacillus cereus]; N-acetyltransferase b [Bacillus cereus]; NAT-a [Bacillus cereus]; NAT-b [Bacillus cereus]

Yuliwulandari, R.; Sachrowardi, Q.; Nishida, N.; Takasu, M.; Batubara, L.; Susmiarsih, T.P.; Rochani, J.T.; Wikaningrum, R.; Miyashita, R.; Miyagawa, T.; Sofro, A.S.; Tokunaga, K. Polymorphisms of promoter and coding regions of the arylamine N-acetyltransferase 2 (NAT2) gene in the Indonesian population: proposal for a new nomenclature (2008), J. Hum. Genet., 53, 201-209.
Organisms: Homo sapiens
Source tissue: blood
Variants: NAT2*12A.U4 (polymorphism, proposed new nomenclature composed of haplotype in the promoter region and conventional NAT2 haplotype in the coding region); NAT2*13.U1 (polymorphism, proposed new nomenclature composed of haplotype in the promoter region and conventional NAT2 haplotype in the coding region); NAT2*4.U1 (polymorphism, proposed new nomenclature composed of haplotype in the promoter region and conventional NAT2 haplotype in the coding region); NAT2*4.U2 (polymorphism, proposed new nomenclature composed of haplotype in the promoter region and conventional NAT2 haplotype in the coding region); NAT2*4.U3 (polymorphism, proposed new nomenclature composed of haplotype in the promoter region and conventional NAT2 haplotype in the coding region); NAT2*4.U5 (polymorphism, proposed new nomenclature composed of haplotype in the promoter region and conventional NAT2 haplotype in the coding region); NAT2*4.U6 (polymorphism, proposed new nomenclature composed of haplotype in the promoter region and conventional NAT2 haplotype in the coding region); NAT2*4.U7 (polymorphism, proposed new nomenclature composed of haplotype in the promoter region and conventional NAT2 haplotype in the coding region); NAT2*5B.U1 (polymorphism, proposed new nomenclature composed of haplotype in the promoter region and conventional NAT2 haplotype in the coding region); NAT2*5B.U4 (polymorphism, proposed new nomenclature composed of haplotype in the promoter region and conventional NAT2 haplotype in the coding region); NAT2*6A.U1 (polymorphism, proposed new nomenclature composed of haplotype in the promoter region and conventional NAT2 haplotype in the coding region); NAT2*7B.U2 (polymorphism, proposed new nomenclature composed of haplotype in the promoter region and conventional NAT2 haplotype in the coding region); NAT2*7B.U3 (polymorphism, proposed new nomenclature composed of haplotype in the promoter region and conventional NAT2 haplotype in the coding region)
Application: medicine (NAT2 polymorphisms in both promoter and coding regions in the Indonesian population are examined: Promoter and coding regions of NAT2 displays 23 polymorphisms/variations. Seven haplotypes in the promoter region and six haplotypes in the coding region are inferred. Haplotypes in promoter and coding regions show limited combinations, and 13 combined haplotypes are inferred. The most frequent haplotypes are U1 (38.9%), U2 (33.5%) in the promoter region and NAT2*4 (37.3%), NAT2*6A (36.8%) in the coding region. When converted to predicted phenotypes, the studied population comprise 65.4% rapid acetylators and 35.6% slow acetylators according to bimodal distribution. Frequencies of NAT2 alleles for the Indonesian population resemble those of other Southeast Asian populations); medicine (polymorphisms of arylamine N-acetyltransferase 2 are reportedly associated with the risk of drug toxicities and development of various diseases such as cancer and neurodegenerative diseases)
Names used: arylamine N-acetyltransferase 2; NAT2

Fullam, E.; Westwood, I.M.; Anderton, M.C.; Lowe, E.D.; Sim, E.; Noble, M.E. Divergence of cofactor recognition across evolution: coenzyme A binding in a prokaryotic arylamine N-acetyltransferase (2008), J. Mol. Biol., 375, 178-191.
Organisms: Mycobacterium marinum
Substrates and products: acetyl-CoA + 2-aminofluorene -> CoA + N-acetyl-2-aminofluorene; acetyl-CoA + 4-aminobenzoic acid -> CoA + N-acetyl-4-aminobenzoic acid; acetyl-CoA + 4-aminoveratrole -> CoA + N-acetyl-4-aminoveratrole; acetyl-CoA + 4-aminoveratrole -> ?; acetyl-CoA + 4-anisidine -> CoA + N-acetyl-4-anisidine; acetyl-CoA + 4-bromoaniline -> CoA + N-(4-bromophenyl)acetamide; acetyl-CoA + 4-bromoaniline -> CoA + N-acetyl-4-bromoaniline; acetyl-CoA + 4-butoxyaniline -> CoA + N-acetyl-4-butoxyaniline; acetyl-CoA + 4-butoxyaniline -> ?; acetyl-CoA + 4-chloroaniline -> CoA + N-acetyl-4-chloroaniline; acetyl-CoA + 4-chloroaniline -> CoA + N-(4-chlorophenyl)acetamide; acetyl-CoA + 4-chlorobenzoic hydrazide -> ?; acetyl-CoA + 4-chlorobenzoic hydrazide -> CoA + N-acetyl-4-chlorobenzoic hydrazide; acetyl-CoA + 4-ethoxyaniline -> CoA + N-acetyl-4-ethoxyaniline; acetyl-CoA + 4-ethoxyaniline -> ?; acetyl-CoA + 4-hexyloxyaniline -> CoA + N-acetyl-4-hexyloxyaniline; acetyl-CoA + 4-hexyloxyaniline -> ?; acetyl-CoA + 4-iodoaniline -> CoA + N-acetyl-4-iodoaniline; acetyl-CoA + 4-iodoaniline -> CoA + N-(4-iodophenyl)acetamide; acetyl-CoA + 4-phenoxyaniline -> CoA + N-acetyl-4-phenoxyaniline; acetyl-CoA + 4-phenoxyaniline -> ?; acetyl-CoA + 5-aminosalicylate -> CoA + N-acetyl-5-aminosalicylate; acetyl-CoA + hydralazine -> ?; acetyl-CoA + hydralazine -> CoA + N-acetyl-hydralazine; acetyl-CoA + isoniazid -> CoA + N-acetyl-isoniazid; acetyl-CoA + isoniazid -> ?; acetyl-CoA + p-aminobenzoic acid -> CoA + N-acetyl-4-aminobenzoic acid; acetyl-CoA + procainamide -> ?; acetyl-CoA + procainamide -> CoA + N-acetyl-procainamide
Cofactors: acetyl-CoA
KM: 0.2 mM for 5-Aminosalicylate; 0.2 mM for acetyl-CoA (using 5-aminosalicylate as a substrate)
Specific activity: MMNAT is found to acetylate a broad range of substrates, including isoniazid, 4-anisidine and 4-aminoveratrole, compounds that have been identified as substrates of the NAT enzyme of Mycobacterium tuberculosis. The specific activity profile differs somewhat from that of the other characterised mycobacterial NAT, NAT from Mycobacterium smegmatis, particularly in the rate of acetylation of hydralazine and 2-aminofluorene, which are both acetylated 100times more rapidly by MMNAT
Subunits: dimer (crystal structure)
pH optimum: 8 (assay at); 8 (activity assay)
Temperature optimum: 28 °C (assay at); 28 °C (activity assay)
Crystal structure: crystal structure of MMNAT in complex with CoA is determined. The overall MMNAT structure consists of three domains. Domain I forms an alpha-helical bundle (amino acids 4-88), domain II forms a beta-barrel (amino acids 89-200) and domain III forms an alpha/beta lid (amino acids 201-275). Assembled together, the molecular surface of these domains presents a deep and wide active-site cleft, at the base of which is found the catalytic cysteine residue. Surprisingly, the principal CoA recognition site in MMNAT is located some 30 A from the site of CoA recognition in the deposited structure of human NAT2 bound to CoA; the crystal structure of the native enzyme is presented at a resolution of 1.9 A, cocrystallized with CoA at 2.4 A
Cloning: expressed in Escherichia coli as a His-tagged fusion protein; into the pET28b+ vector for expression in Escherichia coli BL21DE3 pLysS cells
Purification: using a Ni-NTA resin; using Ni-NTA chromatography
Names used: arylamine N-acetyltransferase; MMNAT; NAT

Martins, M.; Pluvinage, B.; de la Sierra-Gallay, I.L.; Barbault, F.; Dairou, J.; Dupret, J.M.; Rodrigues-Lima, F. Functional and structural characterization of the arylamine N-acetyltransferase from the opportunistic pathogen Nocardia farcinica (2008), J. Mol. Biol., 383, 549-560.
Organisms: Nocardia farcinica
Protein: NFA_18420 (Q5YYQ3)
Substrates and products: acetyl-CoA + 2-aminobiphenyl -> ?; acetyl-CoA + 2-aminofluorene -> CoA + N-acetyl-2-aminofluorene; acetyl-CoA + 4-aminobenzoic acid -> CoA + N-acetyl-4-aminobenzoic acid; acetyl-CoA + 4-aminobenzoic acid -> ?; acetyl-CoA + 4-aminobiphenyl -> CoA + N-acetyl-4-aminobiphenyl; acetyl-CoA + 4-aminofluorene -> ?; acetyl-CoA + 4-aminosalicylate -> CoA + N-acetyl-4-aminosalicylate; acetyl-CoA + 4-aminosalicylate -> ?; acetyl-CoA + 4-aminoveratrole -> CoA + N-acetyl-4-aminoveratrole; acetyl-CoA + 4-aminoveratrole -> ?; acetyl-CoA + 5-aminosalicylate -> CoA + N-acetyl-5-aminosalicylate; acetyl-CoA + 5-aminosalicylate -> ?; acetyl-CoA + benzidine -> ?; acetyl-CoA + benzidine -> CoA + N-acetyl-benzidine; acetyl-CoA + beta-naphthylamine -> ?; acetyl-CoA + beta-naphthylamine -> CoA + N-acetyl-beta-naphthylamine; acetyl-CoA + hydralazine -> ?; acetyl-CoA + hydralazine -> CoA + N-acetyl-hydralazine; acetyl-CoA + isoniazid -> CoA + N-acetyl-isoniazid; acetyl-CoA + isoniazid -> ?; acetyl-CoA + sulfamethazine -> ?; acetyl-CoA + sulfamethazine -> CoA + N-acetyl-sulfamethazine; acetyl-CoA + sulfamethoxazole -> CoA + N-acetyl-sulfamethoxazole; acetyl-CoA + sulfamethoxazole -> ?
Cofactors: acetyl-CoA
KM: 1.414 mM for isoniazid; 1.414 mM for isoniazid (apparent KM)
Specific activity: 0.013 µmol/min/mg (substrate: 2-aminofluorene); 0.015 µmol/min/mg (sulfamethazine); 0.015 µmol/min/mg (substrate: sulfamethazine); 0.023 µmol/min/mg (substrate: beta-naphthylamine); 0.024 µmol/min/mg (substrate: 4-aminobiphenyl); 0.02463 µmol/min/mg (substrate: 5-aminosalicylate); 0.029 µmol/min/mg (substrate: sulfamethoxazole); 0.029 µmol/min/mg (sulfamethoxazole); 0.052 µmol/min/mg (substrate: benzidine); 0.079 µmol/min/mg (substrate: 4-aminoveratrole); 0.087 µmol/min/mg (substrate: hydralazine); 0.111 µmol/min/mg (4-aminobenzoic acid); 0.111 µmol/min/mg (substrate: 4-aminobenzoic acid); 0.372 µmol/min/mg (4-aminosalicylate); 0.372 µmol/min/mg (substrate: 4-aminosalicylate); 2.878 µmol/min/mg (isoniazid); 2.878 µmol/min/mg (substrate: isoniazid); 13.03 µmol/min/mg (4-aminofluorene); 23.73 µmol/min/mg (beta-naphthylamine); 24.63 µmol/min/mg (5-aminosalicylate); 24.91 µmol/min/mg (2-aminobiphenyl); 52.33 µmol/min/mg (benzidine); 79.39 µmol/min/mg (4-aminoveratrole); 87.76 µmol/min/mg (hydralazine)
Molecular weight: 36000 Da (SDS-PAGE); 36000 Da (determined by SDS-PAGE and Western Blot analysis)
pH optimum: 7.5 (assay at); 7.5 (activity assay)
Temperature optimum: 37 °C (assay at); 37 °C (activity assay)
Crystal structure: crystal structure of NfNAT is solved at a resolution of 2.7 A. Despite low sequence identity, enzyme shares an almost identical fold with that of other prokaryotic NATs, e.g. Mycobacterium smegmatis NAT and Mycobacterium marinum NAT. The overall NfNAT structure consists of three domains of equivalent size. The first two domains, a helical bundle (amino acids 1-98) and a beta-barrel (amino acids 99-199), are disposed in such a way that three residues (Cys82, His119, and Asp136) form a catalytic triad. The third domain is linked to the second through an interdomain helix (alpha6: amino acids 200-210). As shown for other prokaryotic NAT structures, the interface formed between domains 2 and 3 forms a substantial active-site cleft; the structure of NfNAT is solved at a resolution of 2.7 A
Cloning: expressed in Escherichia coli as a His-tagged fusion protein; into the pET28a vector for expression in Escherichia coli BL21DE3 pLysS cells
Purification: using HIS-Select resin
Application: medicine (there is increasing evidence that arylamine N-acetyltransferases could contribute to antibiotic resistance in pathogenic bacteria)
Names used: arylamine N-acetyltransferase; NAT; NfNAT

Roemer, H.C.; Weistenhofer, W.; Lohlein, D.; Geller, F.; Blomeke, B.; Golka, K. N-acetyltransferase 1 in colon and rectal cancer cases from an industrialized area (2008), J. Toxicol. Environ. Health Part A, 71, 902-905.
Organisms: Homo sapiens
Variants: distribution of NAT1 genotypes is determined in 107 colon cancer cases, 77 rectal cancer cases, and 185 controls. In addition, possible occupational and nonoccupational risk factors are determined by a personal interview. Cancer cases and controls are derived from an area of former coal, iron, and steel industries, which is known for elevated colon cancer mortality. The result does not support a relevant impact of the NAT1 genotype on colorectal cancer risk development in the study area
Application: medicine (the present data do not support a relevant impact of the NAT1 genotype on colorectal cancer risk development in the study area)
Names used: arylamine N-acetyltransferase 1

Lichter, J.; Heckelen, A.; Fischer, K.; Blomeke, B. Expression of N-acetyltransferase in monocyte-derived dendritic cells (2008), J. Toxicol. Environ. Health Part A, 71, 960-964.
Organisms: Homo sapiens
Substrates and products: acetyl-CoA + 4-aminobenzoic acid -> CoA + N-acetyl-4-aminobenzoic acid
Cofactors: acetyl-CoA
Specific activity: 0.008 µmol/min/mg (enzymatic activity found in peripheral blood mononuclear cell of investigated donors: 8-23.5 nmol/mg/min); 0.0105 µmol/min/mg (enzymatic activity found in HepG2 cells); 0.0234 µmol/min/mg (enzymatic activity found in monocyte-derived dendritic cells of investigated donors: 23.4-26.6 nmol/mg/min)
Source tissue: Hep-G2 cell; monocyte-derived dendritic cell (NAT-1 mRNA expression is found in 9 of 10 donors); monocyte-derived dendritic cell (NAT-2 mRNA expression weaker thn NAT-1 mRNA expression); peripheral blood mononuclear cell; peripheral blood mononuclear cell (NAT-1 mRNA expression is found in 5 of 7 examined individuals)
pH optimum: 7.4 (assay at)
Temperature optimum: 37 °C (assay at)
Names used: arylamine N-acetyltransferase 1; arylamine N-acetyltransferase 2; NAT1; NAT2

Fukino, K.; Sasaki, Y.; Hirai, S.; Nakamura, T.; Hashimoto, M.; Yamagishi, F.; Ueno, K. Effects of N-acetyltransferase 2 (NAT2), CYP2E1 and Glutathione-S-transferase (GST) genotypes on the serum concentrations of isoniazid and metabolites in tuberculosis patients (2008), J. Toxicol. Sci., 33, 187-195.
Organisms: Homo sapiens
Variants: genotypes of drug-metabolizing enzymes (NAT2, CYP2E15*B, CYP2E1*6, Glutathione-S-transferase (GST) M1 and GST T1) involved in isoniazid metabolism and the serum concentrations of isoniazid and its metabolites in 129 tuberculosis patients are investigated. Acetylating pathway of isoniazid to acetyl isoniazid tends to shift to the hydrolytic pathway generating hydrazine with the increase of mutant alleles in NAT2 gene
Application: medicine (results suggest that care should be taken to prevent the development of isoniazid-induced hepatic disorder in patients who have the NAT2 SA phenotype, a high concentration of rifampicin and who carry the GST M1 null genotype)
Names used: arylamine N-acetyltransferase 2; NAT2

Wakefield, L.; Long, H.; Lack, N.; Sim, E. Ocular defects associated with a null mutation in the mouse arylamine N-acetyltransferase 2 gene (2007), Mamm. Genome, 18, 270-276.
Organisms: Mus musculus
Source tissue: eye; neural tube
Variants: the developmental role of Nat2 is investigated using transgenic Nat2 knockout/lacZ knockin mice: The transgene is bred onto an A/J background and offspring are scored for developmental defects at weaning. After backcross generation eight, an ocular defect, ranging from cataract to microphthalmia and anophthalmia, is recorded among offspring of backcross and intercross pairs. While Nat2-/- mice are described as overtly aphenotypic, the presence of a Nat2 null allele in one or both parents can result in ocular defects. These ocular phenotypes and their association with Nat2 genotype indicate that the Nat2 locus may be responsible for the described microphthalmic phenotype
Application: medicine (ocular defects associated with a null mutation in the mouse arylamine N-acetyltransferase 2 gene)
Names used: arylamine N-acetyltransferase 2; NAT2

Ragunathan, N.; Dairou, J.; Pluvinage, B.; Martins, M.; Petit, E.; Janel, N.; Dupret, J.M.; Rodrigues-Lima, F. Identification of the xenobiotic-metabolizing enzyme arylamine N-acetyltransferase 1 as a new target of cisplatin in breast cancer cells: molecular and cellular mechanisms of inhibition (2008), Mol. Pharmacol., 73, 1761-1768.
Organisms: Homo sapiens, Mus musculus
Substrates and products: acetyl-CoA + 4-aminobenzoic acid -> CoA + N-acetyl-4-aminobenzoic acid [Mus musculus]; acetyl-CoA + p-aminobenzoic acid -> CoA + N-acetyl-4-aminobenzoic acid [Homo sapiens]; acetyl-CoA + p-aminobenzoic acid -> CoA + N-acetyl-4-aminobenzoic acid (activity assay) [Homo sapiens]
Inhibitors (-): cisplatin (exposure of MCF-7 breast cancer cells to cisplatin at clinically relevant concentrations (below 0.4 nM) causes significant dose-dependent inhibition of the endogenous NAT1 enzyme. The incubation of NAT1 with various concentrations of cisplatin results in the dose-dependent modification of cysteine residues, as indicated by the disappearance of fluorescein-conjugated iodoacetamide labeling) [Homo sapiens]; cisplatin (treating C57BL/6J mice with cisplatin significantly decreases murine Nat2 (murine counterpart of human NAT1) enzymatic function in the liver (25% inhibition), kidney (40% inhibition), and blood cells (50% inhibition)) [Mus musculus]
Ki: the second-order rate constant (kinact) for the inactivation of NAT1 by cisplatin is estimated at 700/M min [Homo sapiens]
IC50: 0.1 mM for cisplatin (in MCF-7 breast cancer cells) [Homo sapiens]; 0.1 mM for cisplatin (in MCF7-cells, similar results with MDA-MB-231 cells) [Homo sapiens]
Specific activity: wild-type enzyme 100% activity, + cisplatin 9%, + AcCoA and cisplatin 13 - 77%, depending on the AcCoA concentration, + CoA and cysplatin 7% [Homo sapiens]
Source tissue: blood [Mus musculus]; kidney [Mus musculus]; liver [Mus musculus]; MCF-7 cell [Homo sapiens]; MDA-MB-231 cell [Homo sapiens]
pH optimum: 7.5 (assay at) [Mus musculus, Homo sapiens]; 7.5 (activity assay) [Homo sapiens]
Temperature optimum: 37 °C (assay at) [Mus musculus, Homo sapiens]; 37 °C (activity assay) [Homo sapiens]
Cloning: expressed as a His-tagged fusion protein in Escherichia coli [Homo sapiens]; into the pET28a vector for expression in Escherichia coli BL21DE3 cells [Homo sapiens]
Application: medicine (the results suggest that the irreversible inactivation of NAT1 by cysplatin may at least partly contribute to the pharmacological and, or toxicological effects of cisplatin) [Homo sapiens]; molecular biology (results show that cisplatin inactivates the NAT1 enzyme by forming an adduct with the catalytic cysteine residue of the enzyme) [Mus musculus, Homo sapiens]
Names used: arylamine N-acetyltransferase 1 [Mus musculus, Homo sapiens]; NAT1 [Mus musculus, Homo sapiens]